Thomas2014 - The effect of aspirin resistance on platelet metabolism (constraint-based modelling) (BioModels MODEL1401290000): Tyrosine metabolism
Organism: an unnamed organism
24 reactions and 23 genes.

reaction | equation | compartment | EC | gene rule | PMID
TYR3MO2: tyrosine 3-monooxygenase | Tetrahydrobiopterin cytosol + O2 cytosol + L-Tyrosine cytosol -> 3,4-Dihydroxy-L-phenylalanine cytosol + Tetrahydrobiopterin-4a-carbinolamine cytosol | cytosol | - | 7054 | -
3HLYTCL: 3-Hydroxy-L-tyrosine carboxy-lyase | H+ cytosol + 3,4-Dihydroxy-L-phenylalanine cytosol -> Dopamine cytosol + CO2 cytosol | cytosol | 4.1.1.28 | 1644 | -
42A12BOOX: 4-(2-Aminoethyl)-1,2-benzenediol:oxygen oxidoreductase(deaminating)(flavin-containing) | O2 cytosol + Dopamine cytosol + H2O cytosol -> Hydrogen peroxide cytosol + 3,4-Dihydroxyphenylacetaldehyde cytosol + Ammonium cytosol | cytosol | 1.4.3.21, 1.4.3.4, 1.4.9.2 | 4128 or 4129 | -
34DHPLACOX: 3,4-Dihydroxyphenylacetaldehyde:NAD+ oxidoreductase | 3,4-Dihydroxyphenylacetaldehyde cytosol + H2O cytosol + Nicotinamide adenine dinucleotide cytosol -> 2 H+ cytosol + 3,4-Dihydroxyphenylacetate cytosol + Nicotinamide adenine dinucleotide - reduced cytosol | cytosol | - | 218 or 220 or 221 or 222 | -
34DHPHAMT: 3,4-Dihydroxyphenylacetate:amet O-methyltransferase | 3,4-Dihydroxyphenylacetate cytosol + S-Adenosyl-L-methionine cytosol -> S-Adenosyl-L-homocysteine cytosol + H+ cytosol + Homovanillate cytosol | cytosol | 2.1.1.6 | 1312 | -
3M4HDXPAC: 3-Methoxy-4-hydroxyphenylacetaldehyde:NAD+ oxidoreductase | 3-Methoxy-4-hydroxyphenylacetaldehyde cytosol + Nicotinamide adenine dinucleotide cytosol + H2O cytosol <-> Homovanillate cytosol + 2 H+ cytosol + Nicotinamide adenine dinucleotide - reduced cytosol | cytosol | 1.2.1.5 | 218 or 220 or 221 or 222 | -
4HOXPACDOX_NADP: 4-Hydroxyphenylacetaldehyde:NADP+ oxidoreductase | 4-Hydroxyphenylacetaldehyde cytosol + Nicotinamide adenine dinucleotide phosphate cytosol + H2O cytosol <-> 4-Hydroxyphenylacetate cytosol + 2 H+ cytosol + Nicotinamide adenine dinucleotide phosphate - reduced cytosol | cytosol | 1.2.1.5 | 218 or 220 or 221 or 222 | -
FALDH: formaldehyde dehydrogenase | Reduced glutathione cytosol + Formaldehyde cytosol + Nicotinamide adenine dinucleotide cytosol <-> S-Formylglutathione cytosol + H+ cytosol + Nicotinamide adenine dinucleotide - reduced cytosol | cytosol | 1.1.1.284, 1.2.1.1 | 128 | -
SFGTH: S-Formylglutathione hydralase | H2O cytosol + S-Formylglutathione cytosol <-> Reduced glutathione cytosol + Formate cytosol + H+ cytosol | cytosol | - | 2098 | -
TYRCBOX: L-Tyrosine carboxy-lyase | H+ cytosol + L-Tyrosine cytosol -> Tyramine cytosol + CO2 cytosol | cytosol | 4.1.1.25, 4.1.1.28 | 1644 | -
TYMSULT: Tyramine Sulfotransferase | 3'-Phosphoadenylyl sulfate cytosol + Tyramine cytosol -> Tyramine O-sulfate cytosol + H+ cytosol + Adenosine 3',5'-bisphosphate cytosol | cytosol | - | 6817 | -
TYROXDAc: Tyramine:oxygen oxidoreductase(deaminating)(flavin-containing) (cytosol) | O2 cytosol + Tyramine cytosol + H2O cytosol -> Hydrogen peroxide cytosol + 4-Hydroxyphenylacetaldehyde cytosol + Ammonium cytosol | cytosol | 1.4.3.21, 1.4.3.22, 1.4.3.4 | 4128 or 4129 | -
DOPABMO: dopamine beta-monooxygenase | L-Ascorbate cytosol + O2 cytosol + Dopamine cytosol -> Dehydroascorbate cytosol + H2O cytosol + Norepinephrine cytosol | cytosol | 1.14.17.1 | 26002 or 1621 | -
NORANMT: noradrenaline N-methyltransferase | Norepinephrine cytosol + S-Adenosyl-L-methionine cytosol -> S-Adenosyl-L-homocysteine cytosol + Adrenaline cytosol + H+ cytosol | cytosol | 2.1.1.28 | 5409 | -
NRPPHRSULT: Norepinephrine Sulfotransferase | 3'-Phosphoadenylyl sulfate cytosol + Norepinephrine cytosol -> Sulfate derivative of norepinephrine cytosol + H+ cytosol + Adenosine 3',5'-bisphosphate cytosol | cytosol | - | 6818 | -
DOPAMT: Dopamine:amet O-methyltransferase | Dopamine cytosol + S-Adenosyl-L-methionine cytosol -> 3-Methoxytyramine cytosol + S-Adenosyl-L-homocysteine cytosol + H+ cytosol | cytosol | 2.1.1.6 | 1312 | -
3MOXTYROX: 3-Methoxytyramine:oxygen oxidoreductase (deaminating) | O2 cytosol + 3-Methoxytyramine cytosol + H2O cytosol -> Hydrogen peroxide cytosol + 3-Methoxy-4-hydroxyphenylacetaldehyde cytosol + Ammonium cytosol | cytosol | 1.4.3.4 | 4128 or 4129 | -
DOPASULT: Dopamine Sulfotransferase | Dopamine cytosol + 3'-Phosphoadenylyl sulfate cytosol -> Dopamine 3-O-sulfate cytosol + Adenosine 3',5'-bisphosphate cytosol + H+ cytosol | cytosol | 2.8.2.1 | 6817 or 6799 | -
TYRDOPO: Tyrosine:dopa oxidase | 2 L-Tyrosine cytosol + O2 cytosol -> 2 3,4-Dihydroxy-L-phenylalanine cytosol | cytosol | 1.14.18.1 | 7299 | -
TYRTA: tyrosine transaminase | L-Tyrosine cytosol + 2-Oxoglutarate cytosol <-> L-Glutamate cytosol + 3-(4-Hydroxyphenyl)pyruvate cytosol | cytosol | 2.6.1.1, 2.6.1.5, 2.6.1.57 | 2805 | -
34HPPOR: 4-Hydroxyphenylpyruvate:oxygen oxidoreductase | 3-(4-Hydroxyphenyl)pyruvate cytosol + O2 cytosol -> CO2 cytosol + Homogentisate cytosol | cytosol | 1.13.11.27 | 3242 | -
HGNTOR: Homogentisate:oxygen 1,2-oxidoreductase (decyclizing) | Homogentisate cytosol + O2 cytosol -> 4-Maleylacetoacetate cytosol + H+ cytosol | cytosol | 1.13.11.5 | 3081 | -
MACACI: maleylacetoacetate isomerase | 4-Maleylacetoacetate cytosol -> 4-Fumarylacetoacetate cytosol | cytosol | 5.2.1.2 | 2954 | -
FUMAC: fumarylacetoacetase | 4-Fumarylacetoacetate cytosol + H2O cytosol -> Acetoacetate cytosol + Fumarate cytosol + H+ cytosol | cytosol | 3.7.1.2 | 2184 | -